A drug

[Properties]
* Component: (Rifampin | Rifampicin sodium), Isoniazid

[Efficacy]
* Antibacterial (tuberculostatic)

[Diseases]
* Tuberculosis

This drug is Rifampin and isoniazid.
KEGG drug D11578

[Classification]
* Anatomical Therapeutic Chemical (ATC) classification > J ANTIINFECTIVES FOR SYSTEMIC USE > J04 ANTIMYCOBACTERIALS > J04A DRUGS FOR TREATMENT OF TUBERCULOSIS > J04AC Hydrazides > J04AC51 Isoniazid, combinations
* USP drug classification > Antimycobacterials > Antituberculars > Isoniazid/ Rifampin
* Antimicrobials > Antibacterials > Nucleic acid synthesis inhibitor > Rifamycin

[Comment]
* ATC code: J04AC51

[Cross-references]
* CAS: 51683-28-4
* PubChem: 384585553
